Organism: Homo sapiens

## Subunits
Integrin alpha-9 (ITGA9, UniProt Q13797). Integrin alpha-9/beta-1 (ITGA9:ITGB1) is a receptor for VCAM1, cytotactin and osteopontin. It recognizes the sequence A-E-I-D-G-I-E-L in cytotactin.
Integrin beta-1 (ITGB1, UniProt P05556)

Enzyme or complex: ITGB1-ITGA9 complex